Organism: Mus musculus
Assembly: Heteropentamer

Components:
- Ncapg (UniProt E9PWG6), 1 copy
- Ncaph (Condensin complex subunit 2, UniProt Q8C156), 1 copy
- Smc4 (Structural maintenance of chromosomes protein 4, UniProt Q8CG47), 1 copy
- Smc2 (Structural maintenance of chromosomes protein 2, UniProt Q8CG48), 1 copy
- Ncapd2 (Condensin complex subunit 1, UniProt Q8K2Z4), 1 copy

PDB structures: 3l51
Evidence: biological system reconstruction evidence based on inference from background scientific knowledge used in manual assertion (ECO:0005547)
References: PMID 25474630, PMID 17268547, PMID 21795393, PMID 15823530

Complex: Condensin I complex
Complex Portal accession: CPX-980

Involved in chromosome condensation and segregation, both in meiosis and mitosis. Assembles in alternating pattern with Condensin II (CPX-986) complex along metaphase chromosomes with fully resolved sister chromatids. Also affects nuclear architecture and chromosome stability during interphase. Defects in Condensin complexes lead to anaphase bridges and apoptosis. In meiosis, only stably associates with chromosomes after anaphase I.

Properties: The structural subunits Smc2 and Smc4 are common to both Condensin complexes and interact with the chromosomes. They are long proteins containing a flexible hinge in their center that allows their N- and C- termini to interact and form a head domain. The hinge domains of both subunits interact constitutionally while the head domains interact in an ATP-dependent manner. The 3 regulatory subunits are specific to Condensin I and II and bind the SMC subunits at their head domains via the Ncaph or Ncaph2 subunits, respectively. This interaction is ATP-independent.

Gene Ontology: ATP binding (GO:0005524); ATPase activity (GO:0016887); condensed nuclear chromosome (GO:0000794); condensin complex (GO:0000796); positive regulation of chromosome segregation (GO:0051984); positive regulation of chromosome condensation (GO:1905821); positive regulation of chromosome separation (GO:1905820)